Carbonyl stress in pancreatic ductal adenocarcinoma (PDAC) promotion induced by diabetes, and mechanism of protection by reactive carbonyl species (RCS) trapping agents
Diabetes and Pancreatic Cancer—A Dangerous Liaison Relying on Carbonyl Stress. Stefano Menini, et al. Cancers (Basel). 2021 Jan;13(2):313. PMC7830544, F6

Carbonyl stress in pancreatic ductal adenocarcinoma (PDAC) promotion induced by diabetes, and mechanism of protection by reactive carbonyl species (RCS) trapping agents. Diabetes markedly accelerates tumor progression through hyperglycemia-derived carbonyl stress. The increased availability of glucose feeds the glycolytic flux of tumor cells favoring local formation of RCS such as methylglyoxal, which represent an inevitable side-product of glycolysis. In addition, circulating RCS and advanced glycation end-products (AGEs) derived from non-enzymatic glycoxidation (and lipoxidation) reactions occurring at the systemic level may also contribute to the overall burden of carbonyl stress in neoplastic lesions. Increased RCS and AGE levels in PDAC cells has been associated with increased nuclear translocation of Yes-associated protein (YAP), a key effector of Hippo pathway and regulator of tumor growth and invasion. Dyslipidemia, associated or not with hyperglycemia, may represent an additional source of RCS and AGEs. Sequestering of RCS and consequent inhibition of AGE formation efficiently prevented hyperglycemia-induced YAP activation and acceleration of pancreatic intraepithelial neoplasia (PanIN) progression to invasive cancer in a mouse model of Kras-driven PDAC, through inhibition of large tumor suppressor kinase 1 (LATS1) and phosphorylation of epidermal growth factor receptor (p-EGFR), respectively.

Text mining of the figure suggests these Homo sapiens genes: EGFR, LATS1, YY1AP1
